MNXR160885: Phospholipase A2 (18:2(9Z,12Z)/20:4(5Z,8Z,11Z,14Z)) (phosphatidylcholine)

Reaction: 1-18:2(9Z,12Z)-2-lysophosphatidylcholine + (5Z,8Z,11Z,14Z)-eicosatetraenoate = Phosphatidylcholine(18:2(9Z,12Z)/20:4(5Z,8Z,11Z,14Z)) + H2O
Not balanced or not checked.
Compounds:
- 1-18:2(9Z,12Z)-2-lysophosphatidylcholine (MNXM1091653; biggM:1agpc182)
- (5Z,8Z,11Z,14Z)-eicosatetraenoate (MNXM1107770; chebi:32395), C20H31O2, charge -1, SMILES CCCCC/C=C\C/C=C\C/C=C\C/C=C\CCCC(=O)[O-]
- Phosphatidylcholine(18:2(9Z,12Z)/20:4(5Z,8Z,11Z,14Z)) (MNXM1093788; biggM:pc182n6204n6)
- H2O (WATER; mnx:WATER), H2O, charge 0, SMILES [H]O[H]

The same reaction in each source database:
- BiGG PLA2PC_LNA_ARA_c (Phospholipase A2 (18:2(9Z,12Z)/20:4(5Z,8Z,11Z,14Z)) (phosphatidylcholine)): H+ + Arachidonic acid + 1-18:2(9Z,12Z)-2-lysophosphatidylcholine = H2O H2O + Phosphatidylcholine(18:2(9Z,12Z)/20:4(5Z,8Z,11Z,14Z))
